Tyson2003_Mutual_Inhibition (BioModels BIOMD0000000310)

Organism: cellular organisms
Publication: PMID 12648679
Annotated as: GO:0051098

This is an SBML implementation the model of mutual inhibition (figure 1f) described in the article:
Sniffers, buzzers, toggles and blinkers: dynamics of regulatory and signaling pathways in the cell.
Tyson JJ, Chen KC, Novak B. Curr Opin Cell Biol. 2003 Apr;15(2):221-31. PubmedID:12648679; DOI:10.1016/S0955-0674(03)00017-6;
Abstract:
The physiological responses of cells to external and internal stimuli are governed by genes and proteins interacting in complex networks whose dynamical properties are impossible to understand by intuitive reasoning alone. Recent advances by theoretical biologists have demonstrated that molecular regulatory networks can be accurately modeled in mathematical terms. These models shed light on the design principles of biological control systems and make predictions that have been verified experimentally.
Originally created by libAntimony v1.4 (using libSBML 3.4.1)

Compartments: env (size 1) GO:0005623

Species
- R: initial 0; CHEBI:36080; GO:0016301
- S: initial 0; fixed
- Ep: fixed; KEGG C00562
- E: fixed; CHEBI:36080

Reactions
1. r0 (biochemical reaction): (nothing) => R
   rate = env * k0
   GO:0009058
2. r1 (biochemical reaction): (nothing) => R
   modifier: S (raises the rate)
   rate = env * k1 * S
   GO:0009058
3. r2 (degradation): R => (nothing)
   rate = env * k2 * R
   GO:0009056
4. r2_prime (degradation): R => (nothing)
   essential activator: E
   rate = env * k2_prime * R * E
   GO:0009056
5. r3 (dephosphorylation): Ep => E
   rate = env * k3 * Ep / (Km3 + Ep)
   GO:0006470
6. r4 (phosphorylation): E => Ep
   enzymatic catalyst: R
   rate = env * k4 * R * E / (Km4 + E)
   GO:0006468

Rules and equations
- Km3 = J3 * Et
- Km4 = J4 * Et
- Ep = Et - E
- E = Et * goldbeter_koshland(k3, k4 * R, J3, J4)

Functions
- goldbeter_koshland(v1, v2, J1, J2) = 2 * v1 * J2 / (v2 - v1 + J1 * v2 + J2 * v1 + ((v2 - v1 + J1 * v2 + J2 * v1)^2 - 4 * (v2 - v1) * v1 * J2)^(1 / 2))

Parameters
k0 = 0 M per s; k1 = 0.05 per s; k2 = 0.1 per s; k2_prime = 0.5 per M per s; k3 = 0.2 M per s; J3 = 0.05; k4 = 1 per s; J4 = 0.05; Et = 1 M